lysine demethylase 2A
Class: enzyme
Family: Histone demethylases
Genes: human KDM2A; mouse Kdm2a; rat Kdm2a

Ligands:
- IOX2 (inhibitor, inhibition; pIC50 7.3; human; PMID 23683440)
- daminozide (inhibitor, inhibition; pIC50 5.8; human; PMID 22724510)